Regulon: TrpR regulon
Species: Edwardsiella tarda EIB202
Database: RegPrecise 3
Biological process: Tryptophan biosynthesis
Effector: Tryptophan
Regulator family: TrpR
Regulator locus tag: ETAE_0543
Regulog: TrpR - Enterobacteriales
Regulator type: Transcription factor
Regulation mode: repressor
Size: 9 genes in 4 operons
Method: comparative genomics reconstruction; positions are relative to the first gene's start codon

Regulated operons:
- trpE-trpD-trpD-trpC-trpB-trpA. Site: GAAACTAGTTTACTAGTACG at -222 (score 5.6). Genes: trpE (ETAE_1535): Anthranilate synthase, aminase component (EC 4.1.3.27); trpD (ETAE_1534): Anthranilate synthase, amidotransferase component (EC 4.1.3.27) / Anthranilate phosphoribosyltransferase (EC 2.4.2.18); trpD (ETAE_1533): Anthranilate synthase, amidotransferase component (EC 4.1.3.27) / Anthranilate phosphoribosyltransferase (EC 2.4.2.18); trpC (ETAE_1532): Indole-3-glycerol phosphate synthase (EC 4.1.1.48) / Phosphoribosylanthranilate isomerase (EC 5.3.1.24); trpB (ETAE_1531): Tryptophan synthase beta chain (EC 4.2.1.20); trpA (ETAE_1530): Tryptophan synthase alpha chain (EC 4.2.1.20).
- trpR. Site: TGTACTCGTTGAATAGTTCA at -44 (score 5.6). Genes: trpR (ETAE_0543): Trp operon repressor.
- mtr. Site: CGTACCATTGCGCTAGTACA at -48 (score 4.8). Genes: mtr (ETAE_2287): Tryptophan-specific transport protein.
- aroH. Site: TGTACTAGTAAGAAAGTACA at -135 (score 5). Genes: aroH (ETAE_1792): 2-keto-3-deoxy-D-arabino-heptulosonate-7-phosphate synthase (EC 2.5.1.54).
